Curated chemical-gene interactions, Comparative Toxicogenomics Database
Organism: Cavia

The compound affects the activity of protein:
- MAPK9 (PMID 18585907)

Compound: Cadmium Chloride (MeSH D019256)
